Text mining of the figure suggests these Homo sapiens genes: IGLL1, MIOX

Caption: Proposed biosynthetic network for AsA synthesis in plants (reactions 1–12), and animals (reactions 13–20). Four potential branch pathways operating in plants, the Man pathway, galacturonate pathway, the gulose pathway, and the MI pathway, are shown. Enzymes catalyzing the numbered reactions are: 1, methyl-esterase; 2, d-galacturonate reductase; 3, aldono-lactonase; 4, Glc-6-phosphate isomerase; 5, Man-6-phosphate isomerase; 6, phosphomannomutase; 7, GDP-Man pyrophosphorylase; 8, GDP-Man-3,5-epimerase; 9, phosphodiesterase; 10, sugar phosphatase; 11, l-Gal-1-dehydrogenase; 12, l-galactono-1,4-lactone (l-GalL) dehydrogenase; 13, phosphoglucomutase; 14, UDP-Glc pyrophosphorylase; 15, UDP-Glc dehydrogenase; 16, glucuronate-1-phosphate uridylyltransferase; 17, glucurono kinase; 18, glucuronate reductase; 19, aldono lactonase, and 20, guluno-1,4-lactone dehydrogenase. The reaction catalyzed by MIOX, and the possible pathway from MI to AsA (dashed arrows), are also shown. Question marks indicate enzymatic reactions that have not been demonstrated in plants.
Paper: myo-Inositol Oxygenase Offers a Possible Entry Point into Plant Ascorbate Biosynthesis. Argelia Lorence, et al. Plant Physiol. 2004 Mar;134(3):1200-1205. PMC389944, F1
Pathway figure: Proposed biosynthetic network for AsA synthesis in plants (reactions 1–12), and animals (reactions 13–20)
